Candidate Homo sapiens genes, from OCR of the figure and alias matching: GCA, PPA1, NPY4R, NPY4R2, KITLG, MTG1, ALDH7A1, PDE2A, PDE9A, PDE10A, PDE11A, PDE1A, PDE1B, PDE1C, PDE3A, PDE3B, PDE4A, PDE4B, PDE4C, PDE4D, PDE6A, PDE6B, PDE6C, PDE7A, PDE7B, PDE8A, PDE8B, PRKG1

Caption: The different steps of egress and their kinetics (green arrows) determined in this study are depicted. On top, the molecular signaling pathway leading to egress recapitulates our current understanding of the cascade and the positioning of PP1 phosphatase deduced from this study and Paul et al. [34]. PP1 is involved in the initiation of the rounding-up step, possibly by controlling Ca2+ release. In addition, PP1 also modulates cGMP homeostasis by regulating the phosphorylation status of GCα, which may adjust its interactions with cofactors like SLF. Dotted versus plain arrows represent indirect and direct mechanisms, respectively. Inhibitors of the egress pathway are shown in orange. SLF: Signaling Linking Factor; CDC50B: Cell Division Control 50B; UGO: Unique GC Organizer; GCα: Guanylyl Cyclase α; GTP: Guanosine Triphosphate; 5’GMP: Guanosine Monophosphate; PDEs: phosphodiesterases; cGMP: cyclic guanosine monophosphate; PKG: protein kinase G; CDPK5: calcium-dependent kinase 5
Paper: The malaria parasite PP1 phosphatase controls the initiation of the egress pathway of asexual blood-stages by regulating the rounding-up of the vacuole. Marie Seveno, et al. PLoS Pathog. 2025 Jan;21(1). PMC11731718, F6
Pathway figure: The asexual blood-stage egress pathway
